Regulator: glycine
Type: small molecule
Organism: Homo sapiens
Identifier: CHEBI:15428

Targets:
glycine (small molecule) up-regulates the quantity of AminoAcids (stimulus). PMID 29259120
glycine (small molecule) up-regulates the activity of GLRA1 by chemical activation. PMID 18721822, PMID 9009272
glycine (small molecule) up-regulates the activity of GLRA2 by chemical activation. PMID 18721822
glycine (small molecule) up-regulates the activity of GLRA3 by chemical activation. PMID 18721822
glycine (small molecule) up-regulates the activity of GLRB by chemical activation. PMID 18721822
glycine (small molecule) up-regulates the activity of GlyR (protein family) by chemical activation. PMID 18721822
glycine (small molecule) up-regulates the quantity of (6R)-5,10-methylenetetrahydrofolate(2-) (small molecule) as its precursor. PMID 16051266
glycine (small molecule) up-regulates the quantity of Gly-tRNA(Gly) (small molecule) as its precursor. PMID 24898252
glycine (small molecule) up-regulates the quantity of N(1)-(5-phospho-beta-D-ribosyl)glycinamide(1-) (small molecule) as its precursor. PMID 34283828